quizartinib
Type: synthetic organic, approved drug

Targets:
1. colony stimulating factor 1 receptor [CSF1R] (inhibitor, inhibition; pKd 7.9; human; PMID 19754199)
2. fms related receptor tyrosine kinase 3 [FLT3] (inhibitor, inhibition; pIC50 8.4; human; PMID 19654408)
3. fms related receptor tyrosine kinase 3 [FLT3] (inhibitor, inhibition; pKd 8.8-8.9; human; PMID 22037378, 19754199)
4. KIT proto-oncogene, receptor tyrosine kinase [KIT] (inhibitor, inhibition; pKd 8.3; human; PMID 19754199)
5. platelet derived growth factor receptor alpha [PDGFRA] (inhibitor, inhibition; pKd 8.0; human; PMID 19754199)
6. platelet derived growth factor receptor beta [PDGFRB] (inhibitor, inhibition; pKd 8.1; human; PMID 19754199)
7. ret proto-oncogene [RET] (inhibitor, inhibition; pKd 8.0; human; PMID 19754199)